Mechanism for PE’s effects on hepatocellular carcinoma cells
Pekinenin E Inhibits the Growth of Hepatocellular Carcinoma by Promoting Endoplasmic Reticulum Stress Mediated Cell Death. Lu Fan, et al. Front Pharmacol. 2017;8:424. PMC5489557, F7

Mechanism for PE’s effects on hepatocellular carcinoma cells. PE induces ER stress through PERK-p-eIF2α-ATF4 pathway and ATF6 pathway, leading to the overexpression of CHOP, which triggers apoptosis and cell cycle arrest.

Automatic matches of the figure's words to Homo sapiens gene names (unchecked): ATF6, EIF2A, ATF4
Automatic matches of the figure's words to Mus musculus gene names (unchecked): oh, Atf6, Eif2a, Atf4
